RNA 3'-terminal phosphate cyclase (gene RTCA, UniProt O00442, HMDBP00602, locus 1p21.2); also called RNA cyclase, RNA terminal phosphate cyclase domain-containing protein 1, RNA-3'-phosphate cyclase, RTC domain-containing protein 1

Organism: Homo sapiens
Type: enzyme
EC: 6.5.1.4
Location: Nucleus; nucleoplasm
General function: Involved in ligase activity, forming phosphoric ester bonds
Specific function: Catalyzes the conversion of 3'-phosphate to a 2',3'-cyclic phosphodiester at the end of RNA. The mechanism of action of the enzyme occurs in 3 steps: (A) adenylation of the enzyme by ATP; (B) transfer of adenylate to an RNA-N3'P to produce RNA-N3'PP5'A; (C) and attack of the adjacent 2'-hydroxyl on the 3'-phosphorus in the diester linkage to produce the cyclic end product. The biological role of this enzyme is unknown but it is likely to function in some aspects of cellular RNA processing.
Domains: RTC; (PF01137), RTC_insert (PF05189)

Reactions:
Adenosine triphosphate + RNA 3'-terminal-phosphate = Adenosine monophosphate + Pyrophosphate + RNA terminal-2',3'-cyclic-phosphate (experimental data)

Associated metabolites:
N-Acetyl-9-O-acetylneuraminic acid; Adenosine monophosphate; Pyrophosphate; Adenosine triphosphate; Phosphate

Gene Ontology:
Biological process: RNA processing
Cellular component: nucleoplasm
Function: catalytic activity; ligase activity; ligase activity, forming phosphoric ester bonds; cyclase activity; rna-3'-phosphate cyclase activity
Molecular function: ATP binding; RNA binding; RNA-3'-phosphate cyclase activity
Process: metabolic process; macromolecule metabolic process; cellular macromolecule metabolic process; rna metabolic process; rna processing

References:
PMID 15489334, PMID 16710414, PMID 9184239, PMID 2199762